Protoporphyrin-IX biosynthesis in Nitrosomonas europaea (strain ATCC 19718 / CIP 103999 / KCTC 2705 / NBRC 14298)

Class: Porphyrin-containing compound metabolism

Sub-pathway: 5-aminolevulinate from L-glutamyl-tRNA(Glu)
Step 1 of 2: Glutamyl-tRNA reductase, gene hemA (NE1914), UniProt Q82TH3, EC 1.2.1.70
  (S)-4-amino-5-oxopentanoate + tRNA(Glu) + NADP(+) = L-glutamyl-tRNA(Glu) + NADPH + H(+) [RHEA:12344]
  Evidence for the pathway: by sequence model
Step 2 of 2: Glutamate-1-semialdehyde 2,1-aminomutase, gene hemL (NE1423), UniProt Q82UQ8, EC 5.4.3.8
  (S)-4-amino-5-oxopentanoate = 5-aminolevulinate [RHEA:14265]
  Cofactors: pyridoxal 5'-phosphate
  Location: Cytoplasm
  Evidence for the pathway: by sequence model

Sub-pathway: coproporphyrinogen-III from 5-aminolevulinate
Step 2 of 4: Porphobilinogen deaminase, gene hemC (NE0590), UniProt Q82WS2, EC 2.5.1.61
  4 porphobilinogen + H2O = hydroxymethylbilane + 4 NH4(+) [RHEA:13185]
  Cofactors: dipyrromethane
  Function: Tetrapolymerization of the monopyrrole PBG into the hydroxymethylbilane pre-uroporphyrinogen in several discrete steps.
  Evidence for the pathway: by sequence model
Step 4 of 4: Uroporphyrinogen decarboxylase, gene hemE (NE0445), UniProt Q82X50, EC 4.1.1.37
  uroporphyrinogen III + 4 H(+) = coproporphyrinogen III + 4 CO2 [RHEA:19865]
  Location: Cytoplasm
  Function: Catalyzes the decarboxylation of four acetate groups of uroporphyrinogen-III to yield coproporphyrinogen-III.
  Evidence for the pathway: by sequence model

Sub-pathway: protoporphyrinogen-IX from coproporphyrinogen-III (O2 route)
Step 1 of 1: Oxygen-dependent coproporphyrinogen-III oxidase, gene hemF (NE1876), UniProt Q82TL0, EC 1.3.3.3
  coproporphyrinogen III + O2 + 2 H(+) = protoporphyrinogen IX + 2 CO2 + 2 H2O [RHEA:18257]
  Cofactors: a divalent metal cation
  Location: Cytoplasm
  Function: Involved in the heme biosynthesis. Catalyzes the aerobic oxidative decarboxylation of propionate groups of rings A and B of coproporphyrinogen-III to yield the vinyl groups in protoporphyrinogen-IX.
  Evidence for the pathway: by sequence model
